MNXR119769: reaction in the MetaNetX namespace

Reaction: 3,6-anhydro-L-galactofuranose = 3,6-anhydro-alpha-L-galactopyranose
Mass and charge balanced.

The same reaction in each source database:
- MetaCyc RXN-15999: 3,6-anhydro-alpha-L-galactopyranose <=> 3,6-anhydro-L-galactofuranose
- ModelSEED rxn45604: 3,6-anhydro-alpha-L-galactopyranose = 3,6-anhydrogalactofuranose
